CHCHD10: pathway-derived functional interactions
Reactome functional interaction network. Organism: Homo sapiens.

CHCHD10 is acted on by [catalysis] CHCHD4, GFER.